Corticosterone Methyl Oxidase I Deficiency (CMO I)
Source: PathBank, through Pathway Commons. Organism: Homo sapiens.
These relations were computed from reaction records, so a cited paper may support only one of the underlying steps.

Network:
AKR1C4 catalyses a step that precedes the step catalysed by AKR1D1 [PMID 18624455, 21570127].
AKR1D1 catalyses a step that precedes the step catalysed by AKR1C4 [PMID 7508385, 11158055, 12543708, 12604236, 18624455].
CYP11A1 catalyses a step that precedes the step catalysed by CYP17A1.
CYP11B1 catalyses a step that precedes the step catalysed by CYP11B2.
CYP17A1 catalyses a step that precedes the step catalysed by CYP11A1; CYP21A2 [PMID 1864962, 3038528, 3487786, 7893148, 10406467, 16541276 and 3 more]; HSD3B1 [PMID 1944309, 2243100, 2770297, 9536209, 9931027, 10406467 and 15 more].
CYP21A2 catalyses a step that precedes the step catalysed by CYP17A1, HSD11B2, HSD3B1, HSD3B2.
HSD3B1 catalyses a step that precedes the step catalysed by CYP17A1 [PMID 1714904, 1944309, 2243100, 2770297, 2843762, 8550762 and 8 more]; CYP21A2 [PMID 1496017, 1864962, 1944309, 2243100, 2770297, 3038528 and 6 more].
HSD3B2 catalyses a step that precedes the step catalysed by HSD11B2.
Each of Dihydrocortisol, 5beta-dihydroaldosterone is consumed under control of AKR1C4, AKR1D1.
Each of 3a,21-Dihydroxy-5b-pregnane-11,20-dione, 11b,21-Dihydroxy-5b-pregnane-3,20-dione, tetrahydrocortisol, Urocortisone is consumed under control of AKR1C4.
11b,17a,21-Trihydroxypreg-nenolone is consumed under control of HSD3B2.
Each of 11b-Hydroxyprogesterone, dioxygen is consumed under control of CYP21A2.
Each of 21-Deoxycortisol, electron donor is consumed under control of CYP17A1, CYP21A2.
Each of (20R,22R)-20,22-dihydroxycholesterol, 22b-Hydroxycholesterol, (20R)-17alpha,20-dihydroxycholesterol is consumed under control of CYP11A1.
20-hydroxycholesterol is consumed under control of CYP11A1, CYP17A1.
acceptor is consumed under control of CYP17A1.
Each of NAD(+), 21-hydroxypregnenolone is consumed under control of HSD3B1.
cholesterol is consumed under control of CYP11A1 [PMID 3024157, 9578606, 10888668, 11226075, 16054388, 16199348 and 2 more].
18-hydroxycorticosterone is consumed under control of CYP11B2 [PMID 1594605, 2256920, 2592361, 9177280, 9360501, 9625333 and 2 more].
pregnenolone is consumed under control of CYP17A1 [PMID 1714904, 2843762, 7893148, 8550762, 9326943, 9435441 and 14 more]; CYP21A2; HSD3B1 [PMID 1944309, 2243100, 2770297, 12832414, 16023337, 16054388].
corticosterone is consumed under control of CYP11B1, HSD11B2.
cortisone is consumed under control of AKR1D1 [PMID 25500266].
11-deoxycorticosterone is consumed under control of CYP11B1 [PMID 11196410, 16054388].
progesterone is consumed under control of AKR1D1 [PMID 18624455, 30928400]; CYP11B2; CYP17A1 [PMID 1714904, 2843762, 7893148, 8550762, 9326943, 9435441 and 12 more]; CYP21A2 [PMID 1496017, 1864962, 3038528, 3267225, 3487786, 8518786 and 7 more].
3alpha-hydroxy-5beta-pregnan-20-one is consumed under control of AKR1C4 [PMID 12604236].
17alpha-hydroxyprogesterone is consumed under control of CYP11B1; CYP21A2 [PMID 1864962, 3038528, 3487786, 16541276, 18381579, 18381580 and 1 more].
cortisol is consumed under control of AKR1D1 [PMID 21276783, 30928400]; HSD11B2 [PMID 1885595, 2889032, 7859916, 11673786, 15466942, 17515840 and 3 more]; HSD3B2.
17,21-dihydroxy-5beta-pregnane-3,11,20-trione is consumed under control of AKR1C4 [PMID 8543560]; AKR1D1.
17alpha,21-dihydroxypregnenolone is consumed under control of CYP11B1, CYP21A2, HSD3B1.
11-deoxycortisol is consumed under control of CYP11B1 [PMID 1594605, 1741400, 2022736, 2592361, 8506298, 8768848 and 8 more].
17alpha-hydroxypregnenolone is consumed under control of CYP21A2; HSD3B1 [PMID 1944309, 2243100, 2770297, 12205101, 12832414].
5alpha-pregnane-3,20-dione is consumed under control of AKR1C4 [PMID 7382504, 10998348, 12604236]; AKR1D1.
Tetrahydrocorticosterone is consumed under control of AKR1C4, HSD11B1.
Dihydrocortisol is used to produce cortisol, tetrahydrocortisol.
Each of 3a,21-Dihydroxy-5b-pregnane-11,20-dione, 11-dehydrocorticosterone is used to produce 21-Hydroxy-5b-pregnane-3,11,20-trione.
11b,17a,21-Trihydroxypreg-nenolone is used to produce cortisol.
11b,21-Dihydroxy-5b-pregnane-3,20-dione is used to produce Tetrahydrocorticosterone.
11b-Hydroxyprogesterone is used to produce acceptor, corticosterone.
21-Deoxycortisol is used to produce 11b-Hydroxyprogesterone, acceptor, cortisol, electron donor.
(20R,22R)-20,22-dihydroxycholesterol is used to produce 4-methylpentanal, pregnenolone [PMID 3024157, 9578606, 21636783].
20-hydroxycholesterol is used to produce (20R)-17alpha,20-dihydroxycholesterol, (20R,22R)-20,22-dihydroxycholesterol.
electron donor is used to produce 11-deoxycorticosterone, 11-deoxycortisol, 17alpha-hydroxypregnenolone, 17alpha-hydroxyprogesterone, 21-hydroxypregnenolone, acceptor, corticosterone, cortisol, water.
acceptor is used to produce 11b-Hydroxyprogesterone, electron donor.
dioxygen is used to produce 11-deoxycorticosterone, acceptor, water.
NAD(+) is used to produce NADH, hydron, progesterone.
cholesterol is used to produce 20-hydroxycholesterol [PMID 1525048]; 22b-Hydroxycholesterol.
18-hydroxycorticosterone is used to produce aldosterone [PMID 2256920, 2592361].
pregnenolone is used to produce 21-hydroxypregnenolone, NADH, acceptor, hydron; progesterone [PMID 16023337]; 17alpha-hydroxypregnenolone [PMID 7893148, 10406467].
corticosterone is used to produce 11-dehydrocorticosterone, 11b,21-Dihydroxy-5b-pregnane-3,20-dione; 18-hydroxycorticosterone [PMID 2256920, 2592361].
Each of cortisone, Urocortisone is used to produce 17,21-dihydroxy-5beta-pregnane-3,11,20-trione.
11-deoxycorticosterone is used to produce corticosterone [PMID 1741400, 2592361].
progesterone is used to produce 11b-Hydroxyprogesterone, 5alpha-pregnane-3,20-dione, acceptor, water; 11-deoxycorticosterone [PMID 3038528, 3487786, 16541276, 18381579, 18381580]; 17alpha-hydroxyprogesterone [PMID 7893148, 10406467].
3alpha-hydroxy-5beta-pregnan-20-one is used to produce 5alpha-pregnane-3,20-dione.
17alpha-hydroxyprogesterone is used to produce 21-Deoxycortisol, acceptor; 11-deoxycortisol [PMID 3038528, 3487786, 16541276, 18381579, 18381580].
cortisol is used to produce 11b,17a,21-Trihydroxypreg-nenolone, Dihydrocortisol; cortisone [PMID 1885595, 2889032, 7859916, 11673786, 15466942].
17,21-dihydroxy-5beta-pregnane-3,11,20-trione is used to produce Urocortisone, cortisone.
17alpha,21-dihydroxypregnenolone is used to produce 11-deoxycortisol, 11b,17a,21-Trihydroxypreg-nenolone, 17alpha-hydroxypregnenolone.
21-hydroxypregnenolone is used to produce 11-deoxycorticosterone.
tetrahydrocortisol is used to produce Dihydrocortisol.
11-deoxycortisol is used to produce cortisol [PMID 1741400, 2592361, 9536209, 15755848].
17alpha-hydroxypregnenolone is used to produce 17alpha-hydroxyprogesterone [PMID 12205101]; 17alpha,21-dihydroxypregnenolone.
5alpha-pregnane-3,20-dione is used to produce 3alpha-hydroxy-5beta-pregnan-20-one, progesterone.
22b-Hydroxycholesterol is used to produce (20R,22R)-20,22-dihydroxycholesterol.
(20R)-17alpha,20-dihydroxycholesterol is used to produce 17alpha-hydroxypregnenolone, 4-methylpentanal.
5beta-dihydroaldosterone is used to produce 3alpha,11beta,21-Trihydroxy-20-oxo-5beta-pregnan-18-al, aldosterone.
Tetrahydrocorticosterone is used to produce 11b,21-Dihydroxy-5b-pregnane-3,20-dione, 3a,21-Dihydroxy-5b-pregnane-11,20-dione.
AKR1C4 controls production of 11b,21-Dihydroxy-5b-pregnane-3,20-dione, 17,21-dihydroxy-5beta-pregnane-3,11,20-trione, 21-Hydroxy-5b-pregnane-3,11,20-trione, 3alpha,11beta,21-Trihydroxy-20-oxo-5beta-pregnan-18-al, 3alpha-hydroxy-5beta-pregnan-20-one, 5alpha-pregnane-3,20-dione, Dihydrocortisol, Tetrahydrocorticosterone, Urocortisone, tetrahydrocortisol.
AKR1D1 controls production of 17,21-dihydroxy-5beta-pregnane-3,11,20-trione, Dihydrocortisol, aldosterone, cortisol, cortisone, progesterone; 5alpha-pregnane-3,20-dione [PMID 18624455].
CYP11A1 controls production of (20R,22R)-20,22-dihydroxycholesterol [PMID 3024157, 9578606]; 17alpha-hydroxypregnenolone, 20-hydroxycholesterol, 22b-Hydroxycholesterol; pregnenolone [PMID 11226075, 16054388, 16232916, 19900470]; 4-methylpentanal [PMID 16232916].
CYP11B1 controls production of 11b,17a,21-Trihydroxypreg-nenolone, 18-hydroxycorticosterone, 21-Deoxycortisol; corticosterone [PMID 16054388]; cortisol [PMID 1741400, 2592361, 9536209, 16054388, 19900470, 22172629].
CYP11B2 controls production of 11b-Hydroxyprogesterone; aldosterone [PMID 1741400, 2256920, 2592361, 12525251, 12783697, 15731365 and 4 more].
CYP17A1 controls production of (20R)-17alpha,20-dihydroxycholesterol, 11b-Hydroxyprogesterone, acceptor, electron donor; 17alpha-hydroxyprogesterone [PMID 7893148, 10406467, 16030167, 17194026, 17386955, 21427057 and 1 more]; 17alpha-hydroxypregnenolone [PMID 7893148, 10406467, 16030167, 17194026, 17386955, 29100959].
CYP21A2 controls production of 17alpha,21-dihydroxypregnenolone, 17alpha-hydroxypregnenolone, 21-hydroxypregnenolone, acceptor, corticosterone, cortisol, water; 11-deoxycorticosterone [PMID 1864962, 3038528, 3487786, 16541276, 17194026, 18381579 and 1 more]; 11-deoxycortisol [PMID 1864962, 3038528, 3487786, 16541276, 18381579, 18381580].
HSD11B1 controls production of 3a,21-Dihydroxy-5b-pregnane-11,20-dione.
HSD11B2 controls production of cortisone [PMID 1885595, 2889032, 7859916, 11673786, 15466942, 17515840 and 2 more]; 11-dehydrocorticosterone.
HSD3B1 controls production of 11-deoxycorticosterone, 11-deoxycortisol, NADH, hydron; progesterone [PMID 1944309, 2243100, 2770297, 12832414, 16023337, 16054388]; 17alpha-hydroxyprogesterone [PMID 2243100, 12205101].
HSD3B2 controls production of 11b,17a,21-Trihydroxypreg-nenolone, cortisol.
11b-Hydroxyprogesterone reacts with electron donor.
21-Deoxycortisol reacts with acceptor, electron donor.
electron donor reacts with 17alpha-hydroxyprogesterone, dioxygen, pregnenolone, progesterone.
dioxygen reacts with progesterone.
NAD(+) reacts with pregnenolone.

Genes (11): AKR1C4, AKR1D1, CYP11A1, CYP11B1, CYP11B2, CYP17A1, CYP21A2, HSD11B1, HSD11B2, HSD3B1, HSD3B2
Small molecules (42): (20R)-17alpha,20-dihydroxycholesterol; (20R,22R)-20,22-dihydroxycholesterol; 11-dehydrocorticosterone; 11-deoxycorticosterone; 11-deoxycortisol; 11b,17a,21-Trihydroxypreg-nenolone; 11b,21-Dihydroxy-5b-pregnane-3,20-dione; 11b-Hydroxyprogesterone; 17,21-dihydroxy-5beta-pregnane-3,11,20-trione; 17alpha,21-dihydroxypregnenolone; 17alpha-hydroxypregnenolone; 17alpha-hydroxyprogesterone; 18-hydroxycorticosterone; 20-hydroxycholesterol; 21-Deoxycortisol; 21-Hydroxy-5b-pregnane-3,11,20-trione; 21-hydroxypregnenolone; 22b-Hydroxycholesterol; 3a,21-Dihydroxy-5b-pregnane-11,20-dione; 3alpha,11beta,21-Trihydroxy-20-oxo-5beta-pregnan-18-al; 3alpha-hydroxy-5beta-pregnan-20-one; 4-methylpentanal; 5alpha-pregnane-3,20-dione; 5beta-dihydroaldosterone; Dihydrocortisol; NAD(+); NADH; Tetrahydrocorticosterone; Urocortisone; acceptor; aldosterone; cholesterol; corticosterone; cortisol; cortisone; dioxygen; electron donor; hydron; pregnenolone; progesterone; tetrahydrocortisol; water